MNXR137624: b-ketoacyl synthetase (C15:0)

Reaction: 5 CO2 (MNXM13) + 10 NADP(+) (MNXM5) + 5 ACP (MNXM740696) + pentadecanoyl-ACP (n-C15:0ACP) (MNXM8998) + 5 H2O (WATER) = 5 Malonyl-acyl-carrierprotein- (MNXM731940) + 10 NADPH (MNXM738702) + Fatty Acid (n-C5:0 ACP) (MNXM8603)
Not balanced or not checked.
Compounds:
- CO2 (MNXM13; chebi:16526), CO2, charge 0, SMILES O=C=O
- NADP(+) (MNXM5; chebi:58349), C21H25N7O17P3, charge -3, SMILES NC(=O)C1=CC=C[N+]([C@@H]2O[C@H](COP(=O)([O-])OP(=O)([O-])OC[C@H]3O[C@@H](N4C=NC5=C4N=CN=C5N)[C@H](OP(=O)([O-])[O-])[C@@H]3O)[C@@H](O)[C@H]2O)=C1
- ACP (MNXM740696; seedM:cpd11493)
- pentadecanoyl-ACP (n-C15:0ACP) (MNXM8998; seedM:cpd17029)
- H2O (WATER; mnx:WATER), H2O, charge 0, SMILES [H]O[H]
- Malonyl-acyl-carrierprotein- (MNXM731940; seedM:cpd11492)
- NADPH (MNXM738702; chebi:57783), C21H26N7O17P3, charge -4, SMILES NC(=O)C1=CN([C@@H]2O[C@H](COP(=O)([O-])OP(=O)([O-])OC[C@H]3O[C@@H](N4C=NC5=C4N=CN=C5N)[C@H](OP(=O)([O-])[O-])[C@@H]3O)[C@@H](O)[C@H]2O)C=CC1
- Fatty Acid (n-C5:0 ACP) (MNXM8603; seedM:cpd17010)
EC numbers: 2.3.1.41 (beta-ketoacyl-[acyl-carrier-protein] synthase I)

The same reaction in each source database:
- ModelSEED rxn13669 (b-ketoacyl synthetase (C15:0); C150SN): 10 NADPH + 10 H+ + 5 Malonyl-acyl-carrierprotein- + Fatty Acid (n-C5:0 ACP) = 5 H2O + 10 NADP + 5 CO2 + 5 ACP + pentadecanoyl-ACP (n-C15:0ACP)
